NETosis
COVID-19 Disease Map. Organism: Homo sapiens.

Author: Marcio Acencio, Luxembourg Centre for Systens Biomedicine, University of Luxembourg Description: Set of pathways encompassing the replication cycle of SARS-CoV-2: attachment, entry, translation, transcription, replication, assembly and release.

Interactions:
1. (synthesis) => neutrophil surface receptors (CD177:SIGLEC5:CXCR1) [neutrophil] (requires neutrophil activation [neutrophil]; PMID 32838362)
2. 2xDEFA1 {+} [azurophil granule] => 2xDEFA1 {+} [extracellular region] (transport; requires neutrophil activation [neutrophil]; PMID 34487793, 32838362)
3. 2xS {N:3} [SARS-CoV-2 virion] + 2xDEFA1 {+} [extracellular region] => 2xS {unfolded}:2xDEFA1 {+} [extracellular region] (inhibited by serum albumin [extracellular region]; PMID 34487793)
4. 2xS {unfolded}:2xDEFA1 {+} [extracellular region] inhibits viral entry [epithelial cell] (PMID 34487793)
5. (synthesis) => CXCL8 [extracellular region] (requires viral entry [epithelial cell]; PMID 32983174)
6. CXCL8 [extracellular region] triggers neutrophil activation [neutrophil] (PMID 32983174)
7. LCN2 [neutrophil] => LCN2 [extracellular region] (transport; requires neutrophil activation [neutrophil]; PMID 35495713)
8. S100A9 [neutrophil] => S100A9 [extracellular region] (transport; requires neutrophil activation [neutrophil]; PMID 37787461, 36107397)
9. S100A12 [neutrophil] => S100A12 [extracellular region] (transport; requires neutrophil activation [neutrophil]; PMID 38674681)

Genes: CD177, SIGLEC5, CXCR1, DEFA1, CXCL8, LCN2, S100A9, S100A12

Outcomes and processes: viral entry, neutrophil activation